Protein: LIN52 (lin-52 DREAM MuvB core complex component)
Species: Homo sapiens
Database: PhosphoSitePlus regulatory sites
Protein type: Cell cycle regulation
UniProt: Q52LA3

Modified sites with a known effect (1):
- S28 phosphorylation: FEKLDRAsPDLWPEQ | domain LIN52 | function: protein degradation; molecular association, regulation | process: cell cycle regulation; cell growth, inhibited; transcription, inhibited | protein binding: P130Cas (induced) | PMID 21498570; 30206359; 34728711
